# 85/88 kDa calcium-independent phospholipase A2 (gene PLA2G6, UniProt P97819, HMDBP12172); also called CaI-PLA2, 2-lysophosphatidylcholine acylhydrolase, Group VI phospholipase A2, Intracellular membrane-associated calcium-independent phospholipase A2 beta, Palmitoyl-CoA hydrolase, Patatin-like phospholipase domain-containing protein 9, GVI PLA2, iPLA2-beta, PNPLA9

Organism: Mus musculus
EC: 3.1.1.4, 3.1.1.5, 3.1.2.2
Specific function: Calcium-independent phospholipase involved in phospholipid remodeling with implications in cellular membrane homeostasis, mitochondrial integrity and signal transduction. Hydrolyzes the ester bond of the fatty acyl group attached at sn-1 or sn-2 position of phospholipids (phospholipase A1 and A2 activity respectively), producing lysophospholipids that are used in deacylation-reacylation cycles (PubMed:18937505). Hydrolyzes both saturated and unsaturated long fatty acyl chains in various glycerophospholipid classes such as phosphatidylcholines, phosphatidylethanolamines and phosphatidates, with a preference for hydrolysis at sn-2 position. Can further hydrolyze lysophospholipids carrying saturated fatty acyl chains (lysophospholipase activity). Upon oxidative stress, contributes to remodeling of mitochondrial phospholipids in pancreatic beta cells, in a repair mechanism to reduce oxidized lipid content (By similarity). Preferentially hydrolyzes oxidized polyunsaturated fatty acyl chains from cardiolipins, yielding monolysocardiolipins that can be reacylated with unoxidized fatty acyls to regenerate native cardiolipin species. Hydrolyzes oxidized glycerophosphoethanolamines present in pancreatic islets, releasing oxidized polyunsaturated fatty acids such as hydroxyeicosatetraenoates (HETEs) (PubMed:24648512). Has thioesterase activity toward fatty-acyl CoA releasing CoA-SH known to facilitate fatty acid transport and beta-oxidation in mitochondria particularly in skeletal muscle (PubMed:18937505). Plays a role in regulation of membrane dynamics and homeostasis. Selectively hydrolyzes sn-2 arachidonoyl group in plasmalogen phospholipids, structural components of lipid rafts and myelin (By similarity). Regulates F-actin polymerization at the pseudopods, which is required for both speed and directionality of MCP1/CCL2-induced monocyte chemotaxis (By similarity). Targets membrane phospholipids to produce potent lipid signaling messengers. Generates lysophosphatidate (LPA, 1-acyl-glycerol-3-phosphate), which acts via G-protein receptors in various cell types. Has phospholipase A2 activity toward platelet-activating factor (PAF, 1-O-alkyl-2-acetyl-sn-glycero-3-phosphocholine), likely playing a role in inactivation of this potent proinflammatory signaling lipid (By similarity). In response to glucose, amplifies calcium influx in pancreatic beta cells to promote INS secretion (PubMed:17895289).
Domains: Patatin (PF01734), Ank_2 (PF12796)

## Reactions
Phosphatidylcholine + Water = 1-acylglycerophosphocholine + a carboxylate (experimental data)
Phosphatidylcholine + Water = 1-Acyl-sn-glycero-3-phosphocholine + Fatty acid (experimental data; R01315)
Phosphatidylcholine + Water = 1-Acyl-sn-glycero-3-phosphocholine + Arachidonic acid (experimental data; R01317)
Phosphatidylethanolamine + Water = 1-Acyl-sn-glycero-3-phosphoethanolamine + Fatty acid (experimental data; R02053)
Phosphatidylcholine + Water = 1-Acyl-sn-glycero-3-phosphocholine + Linoleic acid (experimental data; R07064)
O-1-Alk-1-enyl-2-acyl-sn-glycero-3-phosphoethanolamine + Water = 1-(1-Alkenyl)-sn-glycero-3-phosphoethanolamine + Carboxylate (experimental data; R07379)
1-Radyl-2-acyl-sn-glycero-3-phosphocholine + Water = 1-Organyl-2-lyso-sn-glycero-3-phosphocholine + Carboxylate (experimental data; R07387)
Phosphatidylcholine + Water = 1-Acyl-sn-glycero-3-phosphocholine + alpha-Linolenic acid (experimental data; R07859)

## Pathways
alpha-Linolenic acid metabolism (map00592); Arachidonic acid metabolism (map00590); Ether lipid metabolism (map00565); Fc gamma R-mediated phagocytosis (map04666); Glycerophospholipid metabolism (map00564); Inflammatory mediator regulation of TRP channels (map04750); Linoleic acid metabolism (map00591); Ras signaling pathway (map04014); Vascular smooth muscle contraction (map04270)

## Associated metabolites
1-O-Hexadecyl-sn-glycero-3-phosphocholine

## Gene Ontology
Biological process: cardiolipin acyl-chain remodeling; maternal process involved in female pregnancy; memory; negative regulation of synaptic transmission, glutamatergic; elevation of cytosolic calcium ion concentration; cardiolipin biosynthetic process; positive regulation of release of cytochrome c from mitochondria; chemotaxis; phosphatidylcholine catabolic process; positive regulation of protein phosphorylation; positive regulation of arachidonic acid secretion; positive regulation of insulin secretion involved in cellular response to glucose stimulus; phosphatidylethanolamine catabolic process; antibacterial humoral response; phosphatidic acid metabolic process; platelet activating factor metabolic process; positive regulation of ceramide biosynthetic process; positive regulation of exocytosis; positive regulation of protein kinase C signaling; regulation of store-operated calcium channel activity; response to endoplasmic reticulum stress; urinary bladder smooth muscle contraction
Cellular component: integral to membrane; cytosol; mitochondrion; plasma membrane; extracellular space; centriolar satellite; pseudopodium
Molecular function: serine hydrolase activity; identical protein binding; palmitoyl-CoA hydrolase activity; calmodulin binding; protein kinase binding; ATP-dependent protein binding; lysophospholipase activity; 1-alkyl-2-acetylglycerophosphocholine esterase activity; calcium-independent phospholipase A2 activity; phospholipase A2 activity (consuming 1,2-dipalmitoylphosphatidylcholine); phospholipase A2 activity consuming 1,2-dioleoylphosphatidylethanolamine); myristoyl-CoA hydrolase activity; phosphatidyl phospholipase B activity

## References
PMID 15489334, PMID 21183079, PMID 9079688, PMID 11563837, PMID 17895289, PMID 18937505, PMID 18305254, PMID 21813701, PMID 24648512